Pathway figure: Coordinated interactions between glycolysis, citrate cleavage enzyme, and glutaminolysis for the fatty acids biosynthesis in growing tumor cells
Paper: Proliferating tumor cells mimick glucose metabolism of mature human erythrocytes. Mehrdad Ghashghaeinia, et al. Cell Cycle. 2019;18(12):1316-1334. PMC6592250, F5
Automatic matches of the figure's words to Homo sapiens gene names (unchecked): NNT, IDH1, FAS

Caption: Coordinated interactions between glycolysis, citrate cleavage enzyme, and glutaminolysis for the fatty acids biosynthesis in growing tumor cells. Based on the very low activity of the TCA cycle in growing tumor cells, glucose is diverted away from mitochondrial acetyl-CoA and citrate production. Alternatively, glutamine-derived α-ketoglutarate (α-KG) and its subsequent reductive carboxylation by NADPH-dependent isocitrate dehydrogenase 2 (IDH2) results in citrate production. The latter is then converted to acetyl-CoA and oxaloacetate by the citrate cleavage enzyme (CCE). This extramitochondrial acetyl-CoA is used for long chain fatty acids biosynthesis. The enzymic decarboxylation of oxaloacetate by the cytosolic phosphoenolpyruvate carboxykinase 1 (PEP-CK1) results in phosphoenolpyruvate (PEP) formation which finally is primarily converted into lactate which leads to tumor acidic microenvironment. Marginal amount of pyruvate is also dispatched to mitochondrion. The oxaloacetate-to-malate conversion by NADH-dependent malate dehydrogenase (MDH) and the subsequent malic enzyme mediated decarboxylation of malate into pyruvate maintain the regeneration of NAD+ and a continual supply of NADPH, respectively. NAD+ regeneration ensures the perpetuation of the glycolysis pathway, whereas the generation of NADPH supports lipogenesis. The energy-linked nicotinamide nucleotide transhydrogenase (Nnt) acts as an effective buffer system and catalyze the direct transfer of a hydride ion between NADH and NADPH. The interconnection between the NADPH consuming reductive carboxylation and NADPH producing oxidation of α-KG is also demonstrated.
